deoxynivalenol
Poeciliopsis lucida, Comparative Toxicogenomics Database, MeSH C007262

Effects on cell and tissue processes:
- deoxynivalenol results in decreased cell growth, in Liver, Cell Line, Tumor (PMID 30716354)
